# SmtB regulon

Organism: Nostoc sp. PCC 7120
Source: RegPrecise 3
Regulator type: Transcription factor
Regulation mode: repressor
Size: 2 genes in 2 operons
Method: comparative genomics reconstruction; positions are relative to the first gene's start codon

Regulated operons:
- smtB. Site: AACAATTGAACAACTATTCAATTGTA at -85 (score 6.4). Genes: smtB (all7621 (deprecated)): Zinc stress transcriptional regulator, ArsR family.
- alr7622. Site: TACAATTGAATAGTTGTTCAATTGTT at 13 (score 6.4). Genes: alr7622 (alr7622 (deprecated)): Lead, cadmium, zinc and mercury transporting ATPase (EC 3.6.3.3) (EC 3.6.3.5); Copper-translocating P-type ATPase (EC 3.6.3.4).

Biological process: Zinc resistance
Effector: Zinc ion, (Zn2+)
Regulator family: ArsR
Regulator locus tag: alr0831
Regulog: SmtB - Cyanobacteria
